Sdc3: innate immunity interactions
Curated in InnateDB. Organism: Mus musculus.

Cttn physically associates with Sdc3 (physical association). affinity chromatography technology, brain, PMID 9553134